Caption: Schematic representation of oxysterols-induced ER stress on endothelial cells. At least three major signaling are involved in the UPR activation. Oxysterols may alter the lipid membrane composition and oxidize SERCA channels. Oxysterols are activators of SREBPs which are synthetized and located on the ER membrane and can modulate the activity of LXR. This last pathway can differently affects the ER status.
Paper: Endothelial cells, endoplasmic reticulum stress and oxysterols. F. Luchetti, et al. Redox Biol. 2017 Oct;13:581-587. PMC5545768, F1
Pathway figure: Schematic representation of oxysterols-induced ER stress on endothelial cells
